Kinetic measurements of one enzymatic reaction
Lactococcus lactis subsp. lactis: tripeptide aminopeptidase (EC 3.4.11.4).
  - forward direction; rate law Michaelis-Menten; pH 7.5, 37 °C; kcat 585 ± 26 s^-1, concentration(unknown compound) 0.002067 katal g^-1, kcat/Km(Glycyl-L-alanyl-L-tyrosine) 6.94e+05 M^-1 s^-1, Km(Glycyl-L-alanyl-L-tyrosine) 0.000843 ± 8.5e-05 M, concentration(Glycyl-L-alanyl-L-tyrosine) 0.00033 to 0.002 M
  - forward direction; rate law Michaelis-Menten; pH 7.5, 37 °C; kcat 682 ± 100 s^-1, concentration(Glycyl-L-alanyl-L-tyrosine) 0.00033 to 0.002 M, concentration(unknown compound) 0.002067 katal g^-1, Km(Glycyl-L-alanyl-L-tyrosine) 0.000766 ± 0.00036 M, kcat/Km(Glycyl-L-alanyl-L-tyrosine) 8.9e+05 M^-1 s^-1, concentration(Zn2+) 0.001 M
  - forward direction; rate law Michaelis-Menten; pH 7.5, 37 °C; concentration(unknown compound) 0.002067 katal g^-1, concentration(Glycyl-L-alanyl-L-tyrosine) 0.00033 to 0.002 M, kcat 209 ± 10 s^-1, Km(Glycyl-L-alanyl-L-tyrosine) 0.000293 ± 5e-05 M, kcat/Km(Glycyl-L-alanyl-L-tyrosine) 7.13e+05 M^-1 s^-1, concentration(Co2+) 0.001 M
  - forward direction; rate law Michaelis-Menten; pH 7.5, 37 °C; Km(Glycyl-L-alanyl-L-tyrosine) 0.00118 ± 0.0002 M, concentration(unknown compound) 0.002067 katal g^-1, kcat 628 ± 57 s^-1, concentration(Glycyl-L-alanyl-L-tyrosine) 0.00033 to 0.002 M, kcat/Km(Glycyl-L-alanyl-L-tyrosine) 5.32e+05 M^-1 s^-1, concentration(Mn2+) 0.001 M

Reaction: H2O + Glycyl-L-alanyl-L-tyrosine <-> Glycine + L-Alanyl-L-tyrosine (SABIO-RK)